# Target of EGR1 protein 1 (gene TOE1, UniProt Q96GM8, HMDBP14493)

Organism: Homo sapiens
Specific function: Inhibits cell growth rate and cell cycle. Induces CDKN1A expression as well as TGF-beta expression. Mediates the inhibitory growth effect of EGR1. Involved in the maturation of snRNAs and snRNA 3'-tail processing (PubMed:28092684).
Domains: zf-CCCH (PF00642), CAF1 (PF04857)

## Associated metabolites
TGF-beta

## Gene Ontology
Biological process: RNA phosphodiester bond hydrolysis, exonucleolytic; snRNA 3'-end processing
Cellular component: cytoplasm; nucleolus; nucleoplasm; nuclear body; Cajal body; nuclear speck
Molecular function: metal ion binding; RNA binding; 3'-5'-exoribonuclease activity; poly(A)-specific ribonuclease activity; snRNA binding

## References
PMID 14702039, PMID 15489334, PMID 16710414, PMID 18669648, PMID 18691976, PMID 19369195, PMID 17081983, PMID 19413330, PMID 20068231, PMID 23186163, PMID 21269460, PMID 24275569, PMID 21406692, PMID 12562764, PMID 28092684